Reaction: VI3NeuAc-nLc6Cer [side 1] = VI3NeuAc-nLc6Cer [side 2]
Mass and charge balanced. Transport between compartments.

The same reaction in each source database:
- BiGG: VI3NeuAc-nLc6Cer [cytosol] = VI3NeuAc-nLc6Cer [extracellular]
- BiGG: VI3NeuAc-nLc6Cer [cytosol] = VI3NeuAc-nLc6Cer [Golgi]
- BiGG: VI3NeuAc-nLc6Cer [model boundary] = VI3NeuAc-nLc6Cer [extracellular]

Names: Blood group intracellular transport; VI3NeuAc-nLc6Cer exchange

Source identifiers: BiGG ACNGALACGLCGAL14ACGLCGALGLUSIDEte, BiGG ACNGALACGLCGAL14ACGLCGALGLUSIDEtg, BiGG EX_acngalacglcgal14acglcgalgluside_hs_e
MetaNetX MNXR95293
